Working model
Diminished microRNA-29b level is associated with BRD4-mediated activation of oncogenes in cutaneous T-cell lymphoma. Rebecca Kohnken, et al. Blood. 2018 Feb 15;131(7):771-781. PMC5814934, Figure 6

Working model. (A) IL-15 receptor signaling in malignant cells (left) and normal CD4+ T cells (right). IL-15 cytokine binds its receptor complex α-β-γ to drive intracellular signaling, which includes reducing the level of miR-29b in cells. Decreased miR-29b releases negative regulation on BRD4 which then binds acetylated lysine residues on chromatin to direct gene expression. Upregulated genes include oncogenes and IL-15 receptor complex constituents, which drive cellular proliferation and resistance to apoptosis. Bortezomib inhibits the pathways that lead to decreased miR-29b expression, whereas JQ1 reduces BRD4 binding of chromatin, and both of these therapeutic strategies reduce oncogene and IL-15 receptor complex expression. In nonmalignant CD4+ T cells, miR-29b basal levels are higher, and BRD4 binding is relatively low. (B) IL-15 autocrine signaling loop. The regulatory pathway described facilitates formation of a self-sustaining autocrine loop that drives oncogene activation and cellular proliferation. This loop can be disrupted through use of bortezomib and JQ1.

Candidate Homo sapiens genes, from OCR of the figure and alias matching: CD4, BRD4, RBPJ, NOTCH1
